CFHR4: pathway-derived functional interactions
Reactome functional interaction network. Organism: Homo sapiens.

- CFHR4 is functionally linked, without direction, to [same complex, shared input] C3.